EC 5.1.99.4: alpha-methylacyl-CoA racemase (BRENDA) (part 2 of 3)
Reaction: (2S)-2-methylacyl-CoA = (2R)-2-methylacyl-CoA

Ki:
- inhibition kinetics; Rattus norvegicus [Carnell 2007]
- 0.000001 mM for dodecylcarbamoyl-CoA (pH not specified in the publication, 37°C); Homo sapiens [Carnell 2013]
- 0.0000016 mM for carboxymethyl-dethia-CoA (pH not specified in the publication, 37°C); Homo sapiens [Carnell 2013]
- 0.0000023 mM for N-dodecanoyl-D-alanyl-CoA (pH not specified in the publication, 37°C); Homo sapiens [Carnell 2013]
- 0.000028 mM for amidocarboxymethyl-dethia-CoA (pH not specified in the publication, 37°C); Homo sapiens [Carnell 2013]
- 0.000098 mM for dodecyl(methyl)carbamoyl-CoA (pH not specified in the publication, 37°C); Homo sapiens [Carnell 2013]
- 0.000156 mM for 2-trifluoromethyltetradecanoyl-CoA (pH not specified in the publication, 37°C); Homo sapiens [Carnell 2013]
- 0.000254 mM for 2-(4-tert-butylphenyl)-2-fluoropropanoyl-CoA (pH not specified in the publication, 37°C); Homo sapiens [Carnell 2013]
- 0.00042 mM for N,N-didodecylcarbamoyl-CoA (pH 8.0, 37°C); Mycobacterium tuberculosis [Pal 2018]
- 0.000575 mM for (4-tert-butylphenyl)(chloro)acetyl-CoA (pH not specified in the publication, 37°C); Homo sapiens [Carnell 2013]
- 0.0009 mM for 2-trifluoromethyltetradecanoyl-CoA (pH 7.0, 37°C); Rattus norvegicus [Carnell 2007]
- 0.0013 mM for (2R,3S)-3-fluoro-2-methylhexadecanoyl-CoA (pH 7.0, 37°C); Rattus norvegicus [Carnell 2007]
- 0.0019 mM for N,N-didecylcarbamoyl-CoA (pH 8.0, 37°C); Mycobacterium tuberculosis [Pal 2018]
- 0.0023 mM for (2S,3R)-3-fluoro-2-methylhexadecanoyl-CoA (pH 7.0, 37°C); Rattus norvegicus [Carnell 2007]
- 0.0038 mM for (24S,25R)-(3R,7R,12R)-trihydroxy-24-fluoro-5beta-cholestan-26-oyl-CoA (pH 7.0, 37°C); Rattus norvegicus [Carnell 2007]
- 0.0054 mM for (R)-ibuprofenoyl-CoA (pH 7.0, 37°C); Rattus norvegicus [Carnell 2007]
- 0.0192 mM for (S)-ibuprofenoyl-CoA (pH 7.0, 37°C); Rattus norvegicus [Carnell 2007]
- 0.02 mM for 2-difluoromethylpentadecanoyl-CoA (pH 7.0, 37°C); Rattus norvegicus [Carnell 2007]
- 0.045 mM for 2-methyloctanoyl CoA (pH 7.0, 37°C); Rattus norvegicus [Carnell 2007]
- 0.137 mM for 2-methylmyristoyl CoA (pH 7.0, 37°C); Rattus norvegicus [Carnell 2007]

IC50:
- 0.004 mM for N,N-didodecylcarbamoyl-CoA (pH 8.0, 37°C); Mycobacterium tuberculosis [Pal 2018]
- 0.0316 mM for N,N-didecylcarbamoyl-CoA (pH 8.0, 37°C); Mycobacterium tuberculosis [Pal 2018]

KM:
- similar Km values for mutants H126A, D156A and E241A as for the wild-type; Mycobacterium tuberculosis [Savolainen 2005]
- 0.021 mM for 3-fluoro-2-methyldecanoyl-CoA (anti-enantiomer, pH not specified in the publication, temperature not specified in the publication); Homo sapiens [Yevglevskis 2014]
- 0.0316 mM for trihydroxycoprostanoyl-CoA; Homo sapiens [Schmitz 1995]
- 0.041 mM for (R)-pristanoyl-CoA (wild type); Mycobacterium tuberculosis [Savolainen 2005]
- 0.048 mM for (2R)-ibuprofenoyl-CoA (recombinant enzyme, 50 mM Tris-HCl, 0.2% octyl-beta-D-glucopyranoside, pH 8.0 at 37°C); Mycobacterium tuberculosis [Ouazia 2010]
- 0.052 mM for (S)-ketoprofenoyl-CoA (pH and temperature not specified in the publication); Homo sapiens [Woodman 2011]
- 0.06 mM for trihydroxycoprostanoyl-CoA; Rattus norvegicus [Schmitz 1994]
- 0.068 mM for (S)-naproxenoyl-CoA (pH and temperature not specified in the publication); Homo sapiens [Woodman 2011]
- 0.071 mM for (2R)-ibuprofenoyl-CoA (recombinant six-His tagged enzyme, 50 mM Tris-HCl, 0.2% octyl-beta-D-glucopyranoside, pH 8.0 at 37°C); Mycobacterium tuberculosis [Ouazia 2010]
- 0.076 mM for pristanoyl-CoA; Rattus norvegicus [Schmitz 1994]
- 0.086 mM for (2S)-ibuprofenoyl-CoA (recombinant enzyme, 50 mM Tris-HCl, 0.2% octyl-beta-D-glucopyranoside, pH 8.0 at 37°C); Mycobacterium tuberculosis [Ouazia 2010]
- 0.087 mM for (2S)-ibuprofenoyl-CoA (recombinant six-His tagged enzyme, 50 mM Tris-HCl, 0.2% octyl-beta-D-glucopyranoside, pH 8.0 at 37°C); Mycobacterium tuberculosis [Ouazia 2010]
- 0.172 mM for pristanoyl-CoA; Homo sapiens [Schmitz 1995]
- 0.277 mM for (2S)-2-methyldecanoyl-CoA (pH and temperature not specified in the publication); Homo sapiens [Woodman 2011]
- 0.277 mM for (R)-2-methyldecanoyl-CoA (pH not specified in the publication, temperature not specified in the publication); Homo sapiens [Yevglevskis 2014]
- 0.614 mM for (S)-2-methyldecanoyl-CoA (pH and temperature not specified in the publication); Homo sapiens [Sattar 2010]
- 1.2 mM for (R)-2-methyldecanoyl-CoA (recombinant enzyme, 50 mM NaH2PO4-NaOH, pH 7.2); Homo sapiens [Darley 2009]
- 1.2 mM for (S)-2-methyldecanoyl-CoA (recombinant enzyme, 50 mM NaH2PO4-NaOH, pH 7.2); Homo sapiens [Darley 2009]

kcat:
- 0.0095 s-1 for (S)-naproxenoyl-CoA (pH and temperature not specified in the publication); Homo sapiens [Woodman 2011]
- 0.015 s-1 for (S)-ketoprofenoyl-CoA (pH and temperature not specified in the publication); Homo sapiens [Woodman 2011]
- 0.031 s-1 for (2S)-2-methyldecanoyl-CoA (pH and temperature not specified in the publication); Homo sapiens [Woodman 2011]
- 0.031 s-1 for (R)-2-methyldecanoyl-CoA (pH not specified in the publication, temperature not specified in the publication); Homo sapiens [Yevglevskis 2014]
- 0.07 s-1 for (S)-2-methyldecanoyl-CoA (pH and temperature not specified in the publication); Homo sapiens [Sattar 2010]
- 0.076 s-1 for 3-fluoro-2-methyldecanoyl-CoA (anti-enantiomer, pH not specified in the publication, temperature not specified in the publication); Homo sapiens [Yevglevskis 2014]
- 228 s-1 for (2R)-ibuprofenoyl-CoA (recombinant six-His tagged enzyme, 50 mM Tris-HCl, 0.2% octyl-beta-D-glucopyranoside, pH 8.0 at 37°C); Mycobacterium tuberculosis [Ouazia 2010]
- 291 s-1 for (2R)-ibuprofenoyl-CoA (recombinant enzyme, 50 mM Tris-HCl, 0.2% octyl-beta-D-glucopyranoside, pH 8.0 at 37°C); Mycobacterium tuberculosis [Ouazia 2010]
- 358 s-1 for (2S)-ibuprofenoyl-CoA (recombinant six-His tagged enzyme, 50 mM Tris-HCl, 0.2% octyl-beta-D-glucopyranoside, pH 8.0 at 37°C); Mycobacterium tuberculosis [Ouazia 2010]
- 450 s-1 for (2S)-ibuprofenoyl-CoA (recombinant enzyme, 50 mM Tris-HCl, 0.2% octyl-beta-D-glucopyranoside, pH 8.0 at 37°C); Mycobacterium tuberculosis [Ouazia 2010]
- 53.8 s-1 for (R)-2-methyldecanoyl-CoA (recombinant enzyme, 50 mM NaH2PO4-NaOH, pH 7.2); Homo sapiens [Darley 2009]
- 60.9 s-1 for (S)-2-methyldecanoyl-CoA (recombinant enzyme, 50 mM NaH2PO4-NaOH, pH 7.2); Homo sapiens [Darley 2009]

kcat/KM:
- Mycobacterium tuberculosis enzyme expressed as a fusion protein bearing an N-terminal six-His tag has a catalytic efficiency that is reduced 22% and 47% in the 2S-2R and 2R-2S directions, respectively, relative to untagged enzyme; Mycobacterium tuberculosis [Ouazia 2010]
- 0.0032 mM-1 s-1 for (2R)-ibuprofenoyl-CoA (recombinant six-His tagged enzyme, 50 mM Tris-HCl, 0.2% octyl-beta-D-glucopyranoside, pH 8.0 at 37°C); Mycobacterium tuberculosis [Ouazia 2010]
- 0.0041 mM-1 s-1 for (2S)-ibuprofenoyl-CoA (recombinant six-His tagged enzyme, 50 mM Tris-HCl, 0.2% octyl-beta-D-glucopyranoside, pH 8.0 at 37°C); Mycobacterium tuberculosis [Ouazia 2010]
- 0.0052 mM-1 s-1 for (2S)-ibuprofenoyl-CoA (recombinant enzyme, 50 mM Tris-HCl, 0.2% octyl-beta-D-glucopyranoside, pH 8.0 at 37°C); Mycobacterium tuberculosis [Ouazia 2010]
- 0.0061 mM-1 s-1 for (2R)-ibuprofenoyl-CoA (recombinant enzyme, 50 mM Tris-HCl, 0.2% octyl-beta-D-glucopyranoside, pH 8.0 at 37°C); Mycobacterium tuberculosis [Ouazia 2010]
- 0.112 mM-1 s-1 for (2S)-2-methyldecanoyl-CoA (pH and temperature not specified in the publication); Homo sapiens [Woodman 2011]
- 0.112 mM-1 s-1 for (R)-2-methyldecanoyl-CoA (pH not specified in the publication, temperature not specified in the publication); Homo sapiens [Yevglevskis 2014]
- 0.114 mM-1 s-1 for (S)-2-methyldecanoyl-CoA (pH and temperature not specified in the publication); Homo sapiens [Sattar 2010]
- 0.14 mM-1 s-1 for (S)-naproxenoyl-CoA (pH and temperature not specified in the publication); Homo sapiens [Woodman 2011]
- 0.29 mM-1 s-1 for (S)-ketoprofenoyl-CoA (pH and temperature not specified in the publication); Homo sapiens [Woodman 2011]
- 3.61 mM-1 s-1 for 3-fluoro-2-methyldecanoyl-CoA (anti-enantiomer, pH not specified in the publication, temperature not specified in the publication); Homo sapiens [Yevglevskis 2014]
- 44.8 mM-1 s-1 for (R)-2-methyldecanoyl-CoA (recombinant enzyme, 50 mM NaH2PO4-NaOH, pH 7.2); Homo sapiens [Darley 2009]
- 50.75 mM-1 s-1 for (S)-2-methyldecanoyl-CoA (recombinant enzyme, 50 mM NaH2PO4-NaOH, pH 7.2); Homo sapiens [Darley 2009]

Specific activity:
- Vmax 214 units/mg wild-type, less than 0.1 unit/mg mutants H126A, D156A and E241A; Mycobacterium tuberculosis [Savolainen 2005]
- development of a coupled assay based on the use of pristanoyl-CoA oxidase/peroxidase; Homo sapiens, Rattus norvegicus [Van Veldhoven 1997]
- development of a very sensitive and convenient radiometric assay; Rattus norvegicus [Schmitz 1994]
- elevated enzyme activity in cancer tissues; Homo sapiens [Kumar-Sinha 2004]
- 0.21 µmol/min/mg (mutant P1); Mycobacterium sp. [Sakai 2004]
- 68.4 µmol/min/mg (substrate is (R)-2-methyldecanoyl-CoA, recombinant enzyme, 50 mM NaH2PO4-NaOH, pH 7.2); Homo sapiens [Darley 2009]
- 77.5 µmol/min/mg (substrate is (S)-2-methyldecanoyl-CoA, recombinant enzyme, 50 mM NaH2PO4-NaOH, pH 7.2); Homo sapiens [Darley 2009]

Function:
- malfunction (alpha-methylacyl coenzyme A racemase is positive in most cancers and dysplasias but only rarely in nonneoplastic epithelium); Homo sapiens [Marx 2009]
- malfunction (overexpression of alpha-methylacyl-CoA racemase is associated with CTNNB1 mutations in hepatocellular carcinomas); Homo sapiens [Sekine 2011]
- metabolism (beta-oxidation of branched-chain fatty acids, important enzyme for the metabolism of branched-chain lipids and drugs); Homo sapiens [Darley 2009]
- metabolism (beta-oxidation pathway of fatty acids); Mycobacterium tuberculosis [Ouazia 2010]
- physiological function (AMACR is involved in the beta-oxidation of the dietary branched-chain fatty acids and bile acid intermediate); Rattus norvegicus, Homo sapiens [Morgenroth 2011]
- physiological function (alpha-methylacyl-CoA racemase catalyses the inversion of configuration at the 2-position of fatty acyl-CoA esters from 2R to 2S and controls entry of metabolites into peroxisomal beta-oxidation); Homo sapiens [Darley 2009]
- physiological function (alpha-methylacyl-CoA racemase is a protein that plays an important role in mitochondrial and peroxisomal beta-oxidation of branched-chain fatty acid and bile acid intermediates); Homo sapiens [Halsey 2010]
- physiological function (enzyme catalyzes the 1,1-proton transfer reaction that effects the reversible epimerization of the coenzyme A thioesters derived from a variety of (2R)- and (2S)-methyl branched fatty acids); Mycobacterium tuberculosis [Ouazia 2010]
- physiological function (enzyme catalyzes the racemization of alpha-methyl carboxylic coenzyme A thioesters in mitochondria and peroxisomes, induction of AMACR-specific cytotoxic mononuclear cells from prostate cancer patients peripheral blood mononuclear cells); Homo sapiens [Honma 2009]
- physiological function (enzyme is involved in the beta-oxidation of branched-chain fatty acids); Homo sapiens [Kaic 2009]
- physiological function (knockout mouse models deficient in AMACR or MFE-2 (peroxisomal multifunctional enzyme type 2), in which this beta-oxidation pathway is prevented, display a residual C24-bile acid pool which, although greatly reduced, implies the existence of alternative pathways of bile acid synthesis. The total bile acid pool is decreased in Mfe-1-/- mice compared with wild-type and the levels of mature C24-bile acids are reduced in the double knockout mice when compared with AMACR-deficient mice); Mus musculus [Autio 2014]
- physiological function (the enzyme plays a gate-keeping role in the beta-oxidation of branched-chain fatty acid CoA esters, e.g. pristanoyl-CoA, catalyzing the racemization of the 2-R-configured CoA ester to the S-configured stereoisomer just prior to beta-oxidation. This is an obligatory step, as the first stage of beta-oxidation is catalyzed by an oxidase that accepts only S-configured 2-methylalkanoic CoA esters); Homo sapiens [Carnell 2013]
- physiological function (the enzyme plays an important role in the beta-oxidation of branched-chain fatty acid and its derivatives); Homo sapiens [Annenkov 2012]

Expression:
- coexpression of alpha-methylacyl coenzyme A racemase and nuclear p53 in neoplastic lesions; Homo sapiens [Marx 2009]
- down-regulated (AMACR is negative in postatrophic hyperplasia, mucinous metaplasia, and urothelial metaplasia); Homo sapiens [Trpkov 2009]
- down-regulated (decreasing alpha-methylacyl-CoA racemase expression in tumors with less sebaceous differentiation, these findings provide insight into the potential pathogenesis of sebaceous neoplasms while assisting in the microscopic distinction of sebaceous adenoma from sebaceous carcinoma); Homo sapiens [Halsey 2010]
- down-regulated (partial atrophy shows negative and weak expression of alpha-methylacyl coenzyme A racemase in 75.3% and 24.7% acini, the secretory compartment in all variants of complete atrophy shows alpha-methylacyl coenzyme A racemase negative expression); Homo sapiens [Worschech 2009]
- down-regulated (patients with benign prostate hyperplasia have negative expression of AMACR); Homo sapiens [Kaic 2009]
- down-regulated (presence of trifluoroibuprofen induces down-modulation of AMACR expression, suppression of the survival Akt/mTOR signalling pathway and down-modulation of cyclin D1 and survivin with G2/M arrest and apoptosis); Homo sapiens [Festuccia 2014]
- up-regulated (AMACR is overexpressed in prostate cancer); Homo sapiens [Trpkov 2009]
- up-regulated (enzyme is over-expressed in prostate and other cancers); Homo sapiens [Darley 2009]
- up-regulated (enzyme is strongly expressed in prostate cancer cell lines and tissues as compared with benign or normal prostate tissues, furthermore, enzyme is expressed abundantly in colorectal cancer, lung cancer tissues, renal and hepatic cancer, whereas it is barely detected in benign tissues and normal prostate epithelial cells); Homo sapiens [Honma 2009]
- up-regulated (in addition to the over-expression in prostate carcinoma, enzyme is also over-expressed in a number of adenocarcinomas, notably colorectal carcinoma as well as in hepatocellular and renal cell carcinoma); Homo sapiens [Kaic 2009]
- up-regulated (positive AMACR immunehistochemistry staining is strongly associated with neoplastic transformation of the colon epithelium, AMACR positively is observed in the majority of invasive cancers and histologically recognized dysplasias); Homo sapiens [Marx 2009]
- up-regulated (significant overexpression of AMACR is found in malignant melanomas compared to benign nevi); Homo sapiens [Abbas 2014]
- up-regulated (the expression of alpha-methylacyl-CoA racemase is increased in benign sebaceous glands and sebaceous hyperplasia); Homo sapiens [Halsey 2010]
- up-regulated (transcript levels of most AMACR splice variants are significantly upregulated in prostate cancer compared with its adjacent normal counterparts (in the order: IA>> IAd = IIA>> IIAs> IAs), while splice variant IB is the most abundant form of B variant and expression of splice variant IIB is negligible); Homo sapiens [Ouyang 2011]

Localisation:
- cytoplasm; Homo sapiens [Lisovsky 2006, Molinie 2006, Sung 2007, Noske 2011, Annenkov 2012]
- cytoplasm (diffuse cytoplasmic distribution dependent on the liver tissue type, overview); Homo sapiens [Guzman 2006]
- cytoplasmic vesicle; Homo sapiens [Lisovsky 2006, Molinie 2006]
- cytoplasmic vesicle (coarsely granular distribution dependent on the liver tissue type, overview); Homo sapiens [Guzman 2006]
- mitochondrion; Homo sapiens, Rattus norvegicus [Lin 2007, Carnell 2007, Olgac 2006, Lee 2006, Kaic 2009, Halsey 2010, Honma 2009, Morgenroth 2011, Yang 2014]
- mitochondrion (co-distributed exclusively with mitochondrial marker enzymes); Rattus norvegicus [Schmitz 1995]
- mitochondrion (only 10-30% of the activity is found in mitochondria); Homo sapiens [Schmitz 1995]
- peroxisome; Rattus norvegicus, Homo sapiens, Mycobacterium tuberculosis [Cuebas 2002, Lin 2007, Carnell 2007, Olgac 2006, Lee 2006, Ouazia 2010, Kaic 2009, Halsey 2010, Honma 2009, Darley 2009, Morgenroth 2011]
- peroxisome (bulk activity); Rattus norvegicus [Schmitz 1995]

Source tissue:
- borderline tumors do not show any AMACR expression; Homo sapiens [Noske 2011]
- enzyme expression is increased in extramammary Paget disease, EMPD, in women and men, immunohistochemic detection, overview; Homo sapiens [Mayes 2007]
- enzyme expression is increased in renal tumors compared to healthy kidney tissue; Homo sapiens [Molinie 2006]
- high-grade tumor tissue expression analysis and clinical characteristics, but different levels of expression have no correlation with survival for any tumor type, overview; Homo sapiens [Shilo 2007]
- immunohistochemic analysis, the enzyme is overexpressed in cancer tissue, such as breast, colorectal and ovarian cancers, no expression in epithelial type Wilms tumor; Homo sapiens [Olgac 2006]
- no expression in benign prostate gland and acinar cells; Homo sapiens [Sung 2007]
- no expression in healthy colon epithelium, the enzyme immunoreactivity is highly specific in distinguishing high-grade dysplasia from reactive atypia, but only moderately specific for identification of high-grade dysplasia in Barrett's esophagus, overview; Homo sapiens [Lisovsky 2006]
- no expression in healthy prostate, colon, and breast; Homo sapiens [Morgenroth 2011]
- adenocarcinoma cell; Homo sapiens [Lee 2006, Worschech 2009]
- adenocarcinoma cell (immunohistochemic detection); Homo sapiens [Lisovsky 2006]
- adrenal gland (weak); Homo sapiens [Van Veldhoven 1997]
- Barrett's epithelium (epithelium that is negative for dysplasia and columnar epithelial cell changes indefinite for dysplasia does not demonstrate immunoreactivity for alpha-methylacyl-Coa racemase. Barrett's epithelium with columnar epithelial cell changes indefinite for dysplasia demonstrates alpha-methylacyl-Coa racemase immunoreactivity in 30% of cases); Homo sapiens [Scheil-Bertram 2008]
- Barrett's esophagus (dysplastic Barretts epithelium, immunohistochemic detection); Homo sapiens [Lisovsky 2006]
- blood; Homo sapiens [Halsey 2010]
- BPH-1 cell; Homo sapiens [Morgenroth 2011]
- breast; Homo sapiens [Halsey 2010]
- breast cancer cell; Homo sapiens [Olgac 2006, Morgenroth 2011]
- carcinoma cell (upper urinary tract urothelial carcinomas); Homo sapiens [Langner 2006]
- cerebellum (weak); Homo sapiens [Van Veldhoven 1997]
- chorionic villus; Homo sapiens [Schmitz 1995]
- colon; Homo sapiens [Shi 2007, Halsey 2010]
- colon adenoma cell (immunohistochemic detection); Homo sapiens [Lisovsky 2006]
- colon epithelium (patients with chronic inflammatory disease prostate carcinoma); Homo sapiens [Marx 2009]
- colonic cancer cell; Homo sapiens [Morgenroth 2011]
- colorectal cancer cell; Homo sapiens [Olgac 2006]
- colorectal carcinoma cell (differential enzyme expression, overexpression and correlation with tumor pathologic features, immunohistochemic analysis, overview); Homo sapiens [Lin 2007]
- colorectal carcinoma cell (histologic and expression analysis in different samples, primary and metastatic colorectal carcinoma, overview); Homo sapiens [Shi 2007]
- commercial preparation; Homo sapiens [Festuccia 2014, Yang 2014]
- DU-145 cell; Homo sapiens [Ouyang 2011, Morgenroth 2011]
- DU-145 cell (prostate cancer cell line); Homo sapiens [Honma 2009]
- epithelial cell; Homo sapiens [Santinelli 2007]
- epithelial ovarian cancer cell; Homo sapiens [Noske 2011]
- epithelium; Homo sapiens [Lee 2006]
- epithelium (colon); Homo sapiens [Shi 2007]
- epithelium (dysplastic Barretts epithelium, immunohistochemic detection); Homo sapiens [Lisovsky 2006]
- fibroblast; Homo sapiens [Schmitz 1995]
- gall bladder; Homo sapiens [Kaic 2009]
- gastric adenocarcinoma cell; Homo sapiens [Lee 2006]
- gastric cancer cell; Homo sapiens [Annenkov 2012]
- gastric mucosa (staining for alpha-methylacyl-CoA racemase is uniformly negative in samples negative for dysplasia and indefinite for dysplasia. In the groups of high-grade dysplasia and invasive intestinal-type adenocarcinoma, 76% and 34% of samples are positive for alpha-methylacyl-CoA racemase, respectively. Expression of alpha-methylacyl-CoA racemase is not correlated with location, Helicobacter pylori infection, or intestinal metaplasia); Homo sapiens [Huang 2008]
- gland; Homo sapiens [Worschech 2009]
- harderian gland; Homo sapiens [Van Veldhoven 1997]
- heart (weak); Homo sapiens [Van Veldhoven 1997]
- HEK-293 cell; Homo sapiens [Carnell 2013]
- Hep-G2 cell; Homo sapiens [Schmitz 1995, Mubiru 2005]
- hepatocarcinoma cell (enzyme expression analysis by quantitative reverse transcription PCR and immunohistochemistry. AMACR protein expression is closely correlated with the presence of CTNNB1 mutations, overview); Homo sapiens [Sekine 2011]
- hepatocarcinoma cell (primary carcinoma); Homo sapiens [Lin 2007]
- hepatocellular carcinoma cell (immunohistochemic detection and expression analysis, pattern and distribution, overview); Homo sapiens [Guzman 2006]
- intestinal mucosa; Homo sapiens [Van Veldhoven 1997]
- kidney; Homo sapiens [Van Veldhoven 1997, Lee 2006, Kaic 2009, Halsey 2010]
- kidney (in proximal convoluted renal tubules, no expression in minimal distal tubules, glomeruli, medullary tubules, and stromal cells); Homo sapiens [Molinie 2006]
- large cell neuroendocrine carcinoma cell; Homo sapiens [Shilo 2007]
- liver; Rattus norvegicus, Homo sapiens [Schmitz 1994, Schmitz 1995, Van Veldhoven 1997, Mubiru 2005, Carnell 2007, Lee 2006, Kaic 2009, Morgenroth 2011, Sekine 2011]
- liver (nonysplastic liver tissue, immunohistochemic detection and expression analysis, pattern and distribution, overview); Homo sapiens [Guzman 2006]
- LNCaP cell; Homo sapiens [Mubiru 2005, Ouyang 2011, Morgenroth 2011]
- LNCaP cell (prostate cancer cell line); Homo sapiens [Honma 2009]
- LNCaP-C4-2 cell; Homo sapiens [Morgenroth 2011]
- lung; Homo sapiens [Kaic 2009]
- lung (weak); Homo sapiens [Van Veldhoven 1997]
- lung adenocarcinoma cell; Homo sapiens [Shilo 2007]
- melanoma cell; Homo sapiens [Abbas 2014]
- metanephric adenoma cell (from a renal neoplasm); Homo sapiens [Olgac 2006]
- muscle (weak); Homo sapiens [Van Veldhoven 1997]
- nervous system; Homo sapiens [Halsey 2010]
- neuroendocrine tumor cell; Homo sapiens [Shilo 2007, Annenkov 2012]
- NPrEC cell; Homo sapiens [Ouyang 2011]
- ovarian cancer cell; Homo sapiens [Olgac 2006]
- pancreas; Homo sapiens [Halsey 2010]
- pancreas (weak); Homo sapiens [Van Veldhoven 1997]
- papillary renal cell carcinoma cell; Homo sapiens [Olgac 2006]
- PC-3 cell; Homo sapiens [Ouyang 2011]
- PC-3 cell (prostate cancer cell line); Homo sapiens [Honma 2009]
- prostate adenocarcinoma cell; Homo sapiens [Carswell 2006, Sung 2007, Trpkov 2009]
- prostate cancer cell; Homo sapiens [Kumar-Sinha 2004, Mubiru 2005, Lisovsky 2006, Morgenroth 2011]
- prostate cancer cell (enzyme overexpression in prostate cancer and its precursor lesions, differences in AMACR allele frequencies, overview); Homo sapiens [Daugherty 2007]
- prostate cancer cell (higher expression in Prostatic intraepithelial neoplasia, lower in atypia and carcinoma, possibility of detecting small focal prostatic cancer, prostatic adenocarcinoma, by AMACR immunohistochemistry on needle biopsy specimens with high sensitivity, overview); Homo sapiens [Carswell 2006]
- prostate cancer cell line; Homo sapiens [Carnell 2013]
- prostate carcinoma cell; Homo sapiens [Santinelli 2007, Olgac 2006, Levin 2007]
- prostate carcinoma cell (acinal cells, analysis of downregulating effects of hormone therapy on enzyme expression, immunohistochemic analysis, no expression in tumor cells in 29%, overview); Homo sapiens [Sung 2007]
- prostate carcinoma cell (overexpression of the enzyme compared to healthy prostate gland); Homo sapiens [Lin 2007]
- prostate gland; Homo sapiens [Kumar-Sinha 2004, Mubiru 2004, Mubiru 2005, Mayes 2007, Lin 2007, Levin 2007, Trpkov 2009]
- prostate gland (from healthy persons, and after cystoprostatectomy and radical prostatectomy, overview, enzyme activity in prostate is increased from normal looking epithelial cells and atrophy, to prostatic intraepithelial neoplasia, away from and adjacent to prostate carcinoma, the expression in prostate carcinoma is slightly lower in cystoprostatectomy compared to radical prostatectomy specimen, immunohistochemic detection, overview); Homo sapiens [Santinelli 2007]
- prostate gland (from patients with prostate carcinoma, atypia and benign hyperplasia); Homo sapiens [Kaic 2009]
- prostate gland (high grade prostatic intraepithelial neoplasia); Homo sapiens [Ananthanarayanan 2005]
- prostate gland (low expression level); Homo sapiens [Carswell 2006]
- prostatic intraepithelial neoplasia cell; Homo sapiens [Santinelli 2007]
- renal cell carcinoma cell (type 1 and type 2 papillary, conventional, and chromophobe renal cell carcinoma, oncocytomas, mucinous tubular and spindle tumors, urothelial carcinomas, angiomyolipomas, and Bellini carcinomas, immunohistochemical analysis of enzyme expression, overview); Homo sapiens [Molinie 2006]
- salivary gland; Homo sapiens [Kaic 2009]

References:
[Schmitz 1994] Schmitz, W.; Fingerhut, R.; Conzelmann, E. Purification and properties of an alpha-methylacyl-CoA racemase from rat liver (1994), Eur. J. Biochem., 222, 313-323.
[Schmitz 1995] Schmitz, W.; Albers, C.; Fingerhut, R.; Conzelmann, E. Purification and characterization of an alpha-methylacyl-CoA racemase from human liver (1995), Eur. J. Biochem., 231, 815-822.
[Van Veldhoven 1997] Van Veldhoven, P.P.; Croes, K.; Casteels, M.; Mannaerts, G.P. 2-Methylacyl racemase: a coupled assay based on the use of pristanoyl-CoA oxidase/peroxidase and reinvestigation of its subcellular distribution in rat and human liver (1997), Biochim. Biophys. Acta, 1347, 62-68.
[Cuebas 2002] Cuebas, D.A.; Phillips, C.; Schmitz, W.; Conzelmann, E.; Novikov, D.K. The role of alpha-methylacyl-CoA racemase in bile acid synthesis (2002), Biochem. J., 363, 801-807.
[Kumar-Sinha 2004] Kumar-Sinha, C.; Shah, R.B.; Laxman, B.; Tomlins, S.A.; Harwood, J.; Schmitz, W.; Conzelmann, E.; Sanda, M.G.; Wei, J.T.; Rubin, M.A.; Chinnaiyan, A.M. Elevated alpha-methylacyl-CoA racemase enzymatic activity in prostate cancer (2004), Am. J. Pathol., 164, 787-793.
[Mubiru 2004] Mubiru, J.N.; Shen-Ong, G.L.; Valente, A.J.; Troyer, D.A. Alternative spliced variants of the alpha-methylacyl-CoA racemase gene and their expression in prostate cancer (2004), Gene, 327, 89-98.
[Sakai 2004] Sakai, Y.; Takahashi, H.; Wakasa, Y.; Kotani, T.; Yurimoto, H.; Miyachi, N.; Van Veldhoven, P.P.; Kato, N. Role of alpha-methylacyl coenzyme A racemase in the degradation of methyl-branched alkanes by Mycobacterium sp. strain P101 (2004), J. Bacteriol., 186, 7214-7220.
[Savolainen 2005] Savolainen, K.; Bhaumik, P.; Schmitz, W.; Kotti, T.J.; Conzelmann, E.; Wierenga, R.K.; Hiltunen, J.K. alpha-Methylacyl-CoA racemase from Mycobacterium tuberculosis. Mutational and structural characterization of the active site and the fold (2005), J. Biol. Chem., 280, 12611-12620.
[Ananthanarayanan 2005] Ananthanarayanan, V.; Deaton, R.J.; Yang, X.J.; Pins, M.R.; Gann, P.H. Alpha-methylacyl-CoA racemase (AMACR) expression in normal prostatic glands and high-grade prostatic intraepithelial neoplasia (HGPIN): association with diagnosis of prostate cancer (2005), Prostate, 63, 341-346.
[Mubiru 2005] Mubiru, J.N.; Valente, A.J.; Troyer, D.A. A variant of the alpha-methyl-acyl-CoA racemase gene created by a deletion in exon 5 and its expression in prostate cancer (2005), Prostate, 65, 117-123.
[Langner 2006] Langner, C.; Rupar, G. Alpha-methylacyl-CoA racemase (AMACR/P504S) protein expression in urothelial carcinoma of the upper urinary tract correlates with tumour progression (2006), Virchows Arch., 448, 325-330.
[Mayes 2007] Mayes, D.C.; Patterson, J.W.; Ramnani, D.M.; Mills, S.E. alpha-Methylacyl coenzyme A racemase is immunoreactive in extramammary Paget disease (2007), Am. J. Clin. Pathol., 127, 567-571.
[Santinelli 2007] Santinelli, A.; Mazzucchelli, R.; Barbisan, F.; Lopez-Beltran, A.; Cheng, L.; Scarpelli, M.; Montironi, R. alpha-Methylacyl coenzyme A racemase, Ki-67, and topoisomerase IIalpha in cystoprostatectomies with incidental prostate cancer (2007), Am. J. Clin. Pathol., 128, 657-666.
[Guzman 2006] Guzman, G.; Wu, S.J.; Kajdacsy-Balla, A.; Cotler, S.J. alpha-Methylacyl-CoA racemase (AMACR/P504S) can distinguish hepatocellular carcinoma and dysplastic hepatocytes from benign nondysplastic hepatocytes (2006), Appl. Immunohistochem. Mol. Morphol., 14, 411-416.
[Shi 2007] Shi, X.; Gong, E.; Wu, X. alpha-Methylacyl-CoA racemase/P504S overexpression in colorectal carcinoma is correlated with tumor differentiation (2007), Appl. Immunohistochem. Mol. Morphol., 15, 175-180.
[Shilo 2007] Shilo, K.; Dracheva, T.; Mani, H.; Fukuoka, J.; Sesterhenn, I.A.; Chu, W.S.; Shih, J.H.; Jen, J.; Travis, W.D.; Franks, T.J. Alpha-methylacyl CoA racemase in pulmonary adenocarcinoma, squamous cell carcinoma, and neuroendocrine tumors: expression and survival analysis (2007), Arch. Pathol. Lab. Med., 131, 1555-1560.
[Carswell 2006] Carswell, B.M.; Woda, B.A.; Wang, X.; Li, C.; Dresser, K.; Jiang, Z. Detection of prostate cancer by alpha-methylacyl CoA racemase (P504S) in needle biopsy specimens previously reported as negative for malignancy (2006), Histopathology, 48, 668-673.
[Lisovsky 2006] Lisovsky, M.; Falkowski, O.; Bhuiya, T. Expression of alpha-methylacyl-coenzyme A racemase in dysplastic Barretts epithelium (2006), Hum. Pathol., 37, 1601-1606.
[Molinie 2006] Molinie, V.; Balaton, A.; Rotman, S.; Mansouri, D.; De Pinieux, I.; Homsi, T.; Guillou, L. alpha-Methyl CoA racemase expression in renal cell carcinomas (2006), Hum. Pathol., 37, 698-703.
[Sung 2007] Sung, M.T.; Jiang, Z.; Montironi, R.; MacLennan, G.T.; Mazzucchelli, R.; Cheng, L. alpha-Methylacyl-CoA racemase (P504S)/34betaE12/p63 triple cocktail stain in prostatic adenocarcinoma after hormonal therapy (2007), Hum. Pathol., 38, 332-341.
[Lin 2007] Lin, A.; Weiser, M.R.; Klimstra, D.S.; Paty, P.B.; Tang, L.H.; Al-Ahmadie, H.; Hoo Park, S.; Guillem, J.G.; Temple, L.; Wong, W.D.; Gerald, W.L.; Shia, J. Differential expression of alpha-methylacyl-coenzyme A racemase in colorectal carcinoma bears clinical and pathologic significance (2007), Hum. Pathol., 38, 850-856.
[Carnell 2007] Carnell, A.J.; Hale, I.; Denis, S.; Wanders, R.J.; Isaacs, W.B.; Wilson, B.A.; Ferdinandusse, S. Design, synthesis, and in vitro testing of alpha-methylacyl-CoA racemase inhibitors (2007), J. Med. Chem., 50, 2700-2707.
[Olgac 2006] Olgac, S.; Hutchinson, B.; Tickoo, S.K.; Reuter, V.E. alpha-Methylacyl-CoA racemase as a marker in the differential diagnosis of metanephric adenoma (2006), Mod. Pathol., 19, 218-224.
[Lee 2006] Lee, W.A. alpha-Methylacyl-CoA-racemase expression in adenocarcinoma, dysplasia and non-neoplastic epithelium of the stomach (2006), Oncology, 71, 246-250.
[Daugherty 2007] Daugherty, S.E.; Shugart, Y.Y.; Platz, E.A.; Fallin, M.D.; Isaacs, W.B.; Pfeiffer, R.M.; Welch, R.; Huang, W.Y.; Reding, D.; Hayes, R.B. Polymorphic variants in alpha-methylacyl-CoA racemase and prostate cancer (2007), Prostate, 67, 1487-1497.
[Levin 2007] Levin, A.M.; Zuhlke, K.A.; Ray, A.M.; Cooney, K.A.; Douglas, J.A. Sequence variation in alpha-methylacyl-CoA racemase and risk of early-onset and familial prostate cancer (2007), Prostate, 67, 1507-1513.
[Huang 2008] Huang, W.; Zhao, J.; Li, L.; Huang, Y.; Yang, X.; Wang, J.; Zhang, T. a-Methylacyl coenzyme A racemase is highly expressed in the intestinal-type adenocarcinoma and high-grade dysplasia lesions of the stomach (2008), Histol. Histopathol., 23, 1315-1320.
[Scheil-Bertram 2008] Scheil-Bertram, S.; Lorenz, D.; Ell, C.; Sheremet, E.; Fisseler-Eckhoff, A. Expression of alpha-methylacyl coenzyme A racemase in the dysplasia carcinoma sequence associated with Barretts esophagus (2008), Mod. Pathol., 21, 961-967.
[Trpkov 2009] Trpkov, K.; Bartczak-McKay, J.; Yilmaz, A. Usefulness of cytokeratin 5/6 and AMACR applied as double sequential immunostains for diagnostic assessment of problematic prostate specimens (2009), Am. J. Clin. Pathol., 132; 211-20, 307.
[Ouazia 2010] Ouazia, D.; Bearne, S.L. A continuous assay for alpha-methylacyl-coenzyme A racemase using circular dichroism (2010), Anal. Biochem., 398, 45-51.
[Worschech 2009] Worschech, A.; Meirelles, L.; Billis, A. Expression of alpha-methylacyl coenzyme a racemase in partial and complete focal atrophy on prostate needle biopsies (2009), Anal. Quant. Cytol. Histol., 31, 424-431.
[Kaic 2009] Kaic, G.; Tomasovic-Loncaric, C. alpha-methylacyl-CoA racemase (AMACR) in fine-needle aspiration specimens of prostate lesions (2009), Diagn. Cytopathol., 37, 803-808.
[Marx 2009] Marx, A.; Wandrey, T.; Simon, P.; Wewer, A.; Grob, T.; Reichelt, U.; Minner, S.; Simon, R.; Spehlmann, M.; Tigges, W.; Soehendra, N.; Seitz, U.; Seewald, S.; Izbicki, J.; Yekebas, E.; Kaifi, J.; Mirlacher, M.; Terracciano, L.; Fleischmann, A.; Raedler, A. Combined alpha-methylacyl coenzyme A racemase/p53 analysis to identify dysplasia in inflammatory bowel disease (2009), Hum. Pathol., 40, 166-173.
[Halsey 2010] Halsey, M.A.; Calder, K.B.; Mathew, R.; Schlauder, S.; Morgan, M.B. Expression of alpha-methylacyl-CoA racemase (P504S) in sebaceous neoplasms (2010), J. Cutan. Pathol., 37, 446-451.
[Honma 2009] Honma, I.; Torigoe, T.; Hirohashi, Y.; Kitamura, H.; Sato, E.; Masumori, N.; Tamura, Y.; Tsukamoto, T.; Sato, N. Aberrant expression and potency as a cancer immunotherapy target of alpha-methylacyl-coenzyme A racemase in prostate cancer (2009), J. Transl. Med., 7, 103.
[Darley 2009] Darley, D.J.; Butler, D.S.; Prideaux, S.J.; Thornton, T.W.; Wilson, A.D.; Woodman, T.J.; Threadgill, M.D.; Lloyd, M.D. Synthesis and use of isotope-labelled substrates for a mechanistic study on human alpha-methylacyl-CoA racemase 1A (AMACR; P504S) (2009), Org. Biomol. Chem., 7, 543-552.
[Sattar 2010] Sattar, F.A.; Darley, D.J.; Politano, F.; Woodman, T.J.; Threadgill, M.D.; Lloyd, M.D. Unexpected stereoselective exchange of straight-chain fatty acyl-CoA alpha-protons by human alpha-methylacyl-CoA racemase 1A (P504S) (2010), Chem. Commun. (Camb. ), 46, 3348-3350.
[Woodman 2011] Woodman, T.J.; Wood, P.J.; Thompson, A.S.; Hutchings, T.J.; Steel, G.R.; Jiao, P.; Threadgill, M.D.; Lloyd, M.D. Chiral inversion of 2-arylpropionyl-CoA esters by human alpha-methylacyl-CoA racemase 1A (P504S)-a potential mechanism for the anti-cancer effects of ibuprofen (2011), Chem. Commun. (Camb. ), 47, 7332-7334.
[Ouyang 2011] Ouyang, B.; Leung, Y.K.; Wang, V.; Chung, E.; Levin, L.; Bracken, B.; Cheng, L.; Ho, S.M. alpha-Methylacyl-CoA racemase spliced variants and their expression in normal and malignant prostate tissues (2011), Urology, 77, 2491-2497.
[Noske 2011] Noske, A.; Zimmermann, A.K.; Caduff, R.; Varga, Z.; Fink, D.; Moch, H.; Kristiansen, G. Alpha-methylacyl-CoA racemase (AMACR) expression in epithelial ovarian cancer (2011), Virchows Arch., 459, 91-97.
[Morgenroth 2011] Morgenroth, A.; Urusova, E.A.; Dinger, C.; Al-Momani, E.; Kull, T.; Glatting, G.; Frauendorf, H.; Jahn, O.; Mottaghy, F.M.; Reske, S.N.; Zlatopolskiy, B.D. New molecular markers for prostate tumor imaging: a study on 2-methylene substituted fatty acids as new AMACR inhibitors (2011), Chemistry, 17, 10144-10150.
[Carnell 2013] Carnell, A.; Kirk, R.; Smith, M.; Mckenna, S.; Lian, L.; Gibson, R. Inhibition of human alpha-methylacyl CoA racemase (AMACR): A target for prostate cancer (2013), ChemMedChem, 8, 1643-1647.
[Sekine 2011] Sekine, S.; Ogawa, R.; Ojima, H.; Kanai, Y. Overexpression of alpha-methylacyl-CoA racemase is associated with CTNNB1 mutations in hepatocellular carcinomas (2011), Histopathology, 58, 712-719.
[Annenkov 2012] Annenkov, A.; Nishikura, K.; Domori, K.; Ajioka, Y. Alpha-methylacyl-coenzyme A racemase expression in neuroendocrine neoplasms of the stomach (2012), Virchows Arch., 461, 169-175.
[Festuccia 2014] Festuccia, C.; Gravina, G.L.; Mancini, A.; Muzi, P.; Cesare, E.D.; Kirk, R.; Smith, M.; Hughes, S.; Gibson, R.; Lian, L.Y.; Ricevuto, E.; Carnell, A.J. Trifluoroibuprofen inhibits alpha-methylacyl coenzyme A racemase (AMACR/P504S), reduces cancer cell proliferation and inhibits in vivo tumor growth in aggressive prostate cancer models (2014), Anticancer Agents Med. Chem., 14, 1031-1041 .
[Autio 2014] Autio, K.J.; Schmitz, W.; Nair, R.R.; Selkaelae, E.M.; Sormunen, R.T.; Miinalainen, I.J.; Crick, P.J.; Wang, Y.; Griffiths, W.J.; Reddy, J.K.; Baes, M.; Hiltunen, J.K. Role of AMACR (aloha-methylacyl-CoA racemase) and MFE-1 (peroxisomal multifunctional enzyme-1) in bile acid synthesis in mice (2014), Biochem. J., 461, 125-135 .
[Pal 2018] Pal, M.; Easton, N.; Yaphe, H.; Bearne, S. Potent dialkyl substrate-product analogue inhibitors and inactivators of alpha-methylacyl-coenzyme A racemase from Mycobacterium tuberculosis by rational design (2018), Bioorg. Chem., 77, 640-650 .
[Yang 2014] Yang, D.K.; Chen, L.C.; Lee, M.Y.; Hsu, C.H.; Chen, C.S. Selection of aptamers for fluorescent detection of alpha-methylacyl-CoA racemase by single-bead SELEX (2014), Biosens. Bioelectron., 62, 106-112 .
[Yevglevskis 2014] Yevglevskis, M.; Lee, G.L.; Threadgill, M.D.; Woodman, T.J.; Lloyd, M.D. The perils of rational design - unexpected irreversible elimination of fluoride from 3-fluoro-2-methylacyl-CoA esters catalysed by alpha-methylacyl-CoA racemase (AMACR; P504S) (2014), Chem. Commun. (Camb.), 50, 14164-14166 .
[Abbas 2014] Abbas, M.; Ploch, E.M.; Wehling, J.; Schipper, E.; Janciauskiene, S.; Kreipe, H.H.; Jonigk, D. alpha-Methylacyl-coenzyme A racemase (AMACR, p504s) is a marker to distinguish malignant melanomas from dysplastic nevi and melanocytic nevi (2014), Tumour Biol., 35, 12015-12020 .